Curated chemical-gene interactions, Comparative Toxicogenomics Database
Organism: Manduca sexta

The compound binds to protein:
- GOBP2 (PMID 9219366)

Interactions in context:
- the compound inhibits the reaction [6,11-hexadecadienyl diazoacetate analog binds to GOBP2 protein] (PMID 9219366)

Compound: geranyl acetate (MeSH C432872)
